Text mining of the figure suggests these Homo sapiens genes: CSE1L, CTNND1, BCAR1, TMX2-CTNND1, CTH, SLC2A1, SS18L1, KRAS, HRAS, NRAS, ABCD2, PLOD2, SH2D1A, PTPN22, CXXC5, ETNK1, HHEX, HEXA, HEXB, HEXD, OGA

Caption: The biosynthesis pathway of caffeic acid and its derivatives. PAL, phenylalanine ammonia-lyase; C4H, cinnamic acid 4-hydroxylase; 4CL, 4-coumarate CoA ligase; TAT, tyrosine aminotransferase; HPPR, 4-hydroxyphenylpyruvate reductase; RAS, rosmarinic acid synthase, hydroxycinnamoyl-CoA: hydroxyphenyllactate hydroxycinnamoyltransferase; 3-H and 3′-H, 4C-pHPL 4-coumaroyl-4′-hydroxyphenyllactate 3/3′-hydroxylases; 3-H and 3′-H, Caf-pHPL caffeoyl-4′-hydroxyphenyllactate 3/3′-hydroxylase; CYP98A14, cytochrome P450-dependent monooxygenase; UGCT, UDP glucose: cinnamate glucosyl transferase; HCGQT, hydroxycinnamoyl D-glucose: quinate hydroxycinnamoyl transferase; HQT, hydroxycinnamoyl CoA quinate hydroxycinnamoyl transferase; C3H, p-coumarate 3-hydroxylase; HCT, hydroxycinnamoyl CoA shikimate hydroxycinnamoyl transferase; CSE, caffeoyl shikimate esterase; PPO, polyphenol oxidase; TH, tyrosine hydroxylase or tyrosine3-monooxygenase; TyDC, tyrosine or L-dihydroxyphenylalanine (DOPA) decarboxylase; 4HPAAS, 4-hydroxyphenylacetaldehyde synthase; HPPADC, 4-hydroxyphenylpyruvate decarboxylase; TYO, tyramine oxidase; CuAO, copper amine oxidase; DODC, Amino acid decarboxylase or dopa decarboxylase; MAO, monoamine oxidase; ALDH, alcohol dehydrogenase or arylalchohol dehydrogenase; 4HPAR, 4-hydroxyphenylpyruvate reductase; TLH, tyrosol hydroxylase; UGT, UDP-glucose: glycosyltransferase; URT, UDP-rhamnose glucosyltransferase; EpCAS, chicoric acid synthase; EpHTT, tartaric acid hydroxycinnamoyl transferase.
Paper: Plant-Derived Caffeic Acid and Its Derivatives: An Overview of Their NMR Data and Biosynthetic Pathways. Jiahui Yu, et al. Molecules. 2024 Apr;29(7):1625. PMC11013677, F1
Pathway figure: Plant-Derived Caffeic Acid and Its Derivatives: An Overview of Their NMR Data and Biosynthetic Pathways
